Pathway figure: Enrichment analysis with DAVID 6.8 of the associated genes for the 4 novel diseases and COPD
Paper: Gene fingerprint model for literature based detection of the associations among complex diseases: a case study of COPD. Guocai Chen, et al. BMC Med Inform Decis Mak. 2019;19(Suppl 1):20. PMC6354331, F5
Possible Homo sapiens genes, matched automatically to the figure's text: COPD, POR, TRA
Possible Mus musculus genes, matched automatically to the figure's text: Ps, fa, te, Por, oe, tor

Caption: Enrichment analysis with DAVID 6.8 of the associated genes for the 4 novel diseases and COPD. Two enriched KEGG pathways shared by the four diseases. a Venn graph to show the number of overlapping enriched KEGG pathways among the 4 diseases. LI: Lung injury; PS: Pulmonary Sarcoidosis; COPD: Chronic Obstructive Pulmonary Disease; ALI: Acute Lung Injury. Two KEGG pathways are shared by the four diseases. b HIF-1 Signaling pathway. c Pathways in cancer. Different colors of the box represent the genes in the pathway that are shared by different diseases. Blue: ALI & COPD; red: ALI & LI & COPD & PS; yellow: ALI & COPD & PS; black: LI & COPD; purple: ALI & LI & COPD; orange: COPD & PS; gray: COPD unique except for LPAR1 which is LI unique. RELA belongs to LI & COPD, ERBB2 belongs to ALI & COPD, MMP2 and MMP9 belong to ALI & LI & COPD, LPAR1 is LI unique. Since they correspond to the same KEGG symbol with other genes, the colors are represented by the first gene in each group
